Organism: Homo sapiens
Location: Membrane; Multi-pass membrane protein
General function: Involved in inward rectifier potassium channel activity
Specific function: This potassium channel is controlled by G proteins. Inward rectifier potassium channels are characterized by a greater tendency to allow potassium to flow into the cell rather than out of it. Their voltage dependence is regulated by the concentration of extracellular potassium; as external potassium is raised, the voltage range of the channel opening shifts to more positive voltages. The inward rectification is mainly due to the blockage of outward current by internal magnesium. Can be blocked by external barium
Domains: IRK (PF01007)

Associated metabolites:
Magnesium; Phenformin (PMID 20188727); Levosimendan (PMID 17452812); Thiamylal (PMID 15852621, 14739809, 10754636); Gliquidone (PMID 9015372, 16174795, 12670661); Glisoxepide (PMID 9015372, 16174795)

Pathways:
Acebutolol Action Pathway (SMP00296); Alprenolol Action Pathway (SMP00297); Amiodarone Action Pathway (SMP00665); Amlodipine Action Pathway (SMP00376); Arbutamine Action Pathway (SMP00664); Atenolol Action Pathway (SMP00298); Betaxolol Action Pathway (SMP00299); Bevantolol Action Pathway (SMP00668); Bisoprolol Action Pathway (SMP00300); Bopindolol Action Pathway (SMP00657); Bupranolol Action Pathway (SMP00670); Carteolol Action Pathway (SMP00658); Carvedilol Action Pathway (SMP00367); Diltiazem Action Pathway (SMP00359); Disopyramide Action Pathway (SMP00325); Dobutamine Action Pathway (SMP00662); Epinephrine Action Pathway (SMP00661); Esmolol Action Pathway (SMP00301); Felodipine Action Pathway (SMP00377); Flecainide Action Pathway (SMP00331); Fosphenytoin (Antiarrhythmic) Action Pathway (SMP00326); Ibutilide Action Pathway (SMP00332); Isoprenaline Action Pathway (SMP00663); Isradipine Action Pathway (SMP00378); Labetalol Action Pathway (SMP00368); Levobunolol Action Pathway (SMP00666); Lidocaine (Antiarrhythmic) Action Pathway (SMP00328); Metipranolol Action Pathway (SMP00667); Metoprolol Action Pathway (SMP00302); Mexiletine Action Pathway (SMP00329); Muscle/Heart Contraction (SMP00588); Nadolol Action Pathway (SMP00303); Nebivolol Action Pathway (SMP00366); Nifedipine Action Pathway (SMP00379); Nimodipine Action Pathway (SMP00380); Nisoldipine Action Pathway (SMP00381); Nitrendipine Action Pathway (SMP00382); Oxprenolol Action Pathway (SMP00304); Penbutolol Action Pathway (SMP00305); Phenytoin (Antiarrhythmic) Action Pathway (SMP00327); Pindolol Action Pathway (SMP00306); Practolol Action Pathway (SMP00669); Procainamide (Antiarrhythmic) Action Pathway (SMP00324); Propranolol Action Pathway (SMP00307); Quinidine Action Pathway (SMP00323); Sotalol Action Pathway (SMP00660); Timolol Action Pathway (SMP00659); Tocainide Action Pathway (SMP00330); Verapamil Action Pathway (SMP00375)

Gene Ontology:
Component: membrane; cell part
Function: transmembrane transporter activity; substrate-specific transmembrane transporter activity; ion transmembrane transporter activity; ion channel activity; cation channel activity; potassium channel activity; voltage-gated potassium channel activity; inward rectifier potassium channel activity; atp-activated inward rectifier potassium channel activity; transporter activity
Process: potassium ion transport; monovalent inorganic cation transport; cation transport; ion transport; transport; establishment of localization

References:
PMID 15489334, PMID 17081983, PMID 18187866, PMID 8595887

Protein: ATP-sensitive inward rectifier potassium channel 8 (gene KCNJ8, UniProt Q15842, HMDBP08745, locus 12p11.23); also called Inward rectifier K(+) channel Kir6.1, Potassium channel, inwardly rectifying subfamily J member 8, uKATP-1